IFN signaling (cancer)
KEGG network variation map nt06222, Homo sapiens
Category: Disease view; Cancer signaling

Members
* Type I IFN signaling pathway (N00150): (IFNA,IFNB1) -> (IFNAR1+IFNAR2) -> (JAK1,TYK2) -> (STAT1+STAT2+IRF9) => (IRF7,EIF2AK2)
* KSHV vIRF2 to IFN signaling pathway (N00261): vIRF2 -| (STAT1+STAT2+IRF9)
* HCV Core to IFN signaling pathway (N00270): Core -| (STAT1+STAT2+IRF9)
